Pathway: L-tryptophan biosynthesis
Organism: Buchnera aphidicola subsp. Acyrthosiphon pisum (strain Tuc7)

Class: Amino-acid biosynthesis

Sub-pathway: L-tryptophan from chorismate
Step 2 of 5: Anthranilate phosphoribosyltransferase, gene trpD (BUAPTUC7_277), UniProt B8D7H6, EC 2.4.2.18
  N-(5-phospho-beta-D-ribosyl)anthranilate + diphosphate = 5-phospho-alpha-D-ribose 1-diphosphate + anthranilate [RHEA:11768]
  Cofactors: Mg(2+)
  Evidence for the pathway: by sequence model
Step 5 of 5: Tryptophan synthase alpha chain, gene trpA (BUAPTUC7_274), UniProt B8D7H4, EC 4.2.1.20
  (1S,2R)-1-C-(indol-3-yl)glycerol 3-phosphate + L-serine = D-glyceraldehyde 3-phosphate + L-tryptophan + H2O [RHEA:10532]
  Function: The alpha subunit is responsible for the aldol cleavage of indoleglycerol phosphate to indole and glyceraldehyde 3-phosphate.
  Evidence for the pathway: by sequence model
